Insufficiency, Vascular leads to Increased, Developmental Defects
Key event relationship 1036, AOP-Wiki
Upstream event: Insufficiency, Vascular
Downstream event: Increased, Developmental Defects

Part of:
- Disruption of VEGFR Signaling Leading to Developmental Defects (AOP 43)

Description:
Blood vessels in a developing embryo change to accommodate rapid growth, morphogenesis and differentiation. The importance of development and maintenance of the vasculature is evident in the association between developmental defects and vascular insufficiency, particularly arterial dysgenesis, derived by experimental teratogenesis and inferred in clinical teratology [Vargesson and Hootnick, 2017]. Several known anti-angiogenic compounds have been shown to cause dose-dependent developmental defects in various animal models (e.g., zebrafish, frog, chick, mouse, rat) [Therapontos et al. 2009; Jang et al. 2009; Rutland et al. 2009; Tal et al. 2014; Vargesson, 2015; Beedie et al. 2016; Ellis-Hutchings et al. 2017; Kotini et al. 2020]. Human studies of malformations showed a correlation with genetic and/or environmental factors that target vascular development [Husain et al. 2008; Gold et al. 2011]. Broad analysis of medicinal compounds to which women of reproductive age were exposed identified ‘vascular disruption’ as one of six potential mechanisms of teratogenesis [van Gelder et al. 2010].

Weight of evidence:
Biological Plausibility: A failure of correct vessel patterning, vessel occlusion in the embryo, or placental defects limiting maternal-fetal nutrition could result in tissue damage to an embryo invoking malformations and other developmental defects at critical periods of development. This perhaps best known for limb reduction defects (e.g., phocomelia) following thalidomide exposure during early limb development, when the critical response coincides with nascent vascular patterning prior to innervation [Therapontos et al. 2009]. At this stage, the early limb-bud receives its blood supply from a single axial artery at which time the undifferentiated mesenchyme is perfused by a simple capillary network. Susceptibility to thalidomide-induced dysmorphogenesis declines as the vascular pattern transitions to a more complex and definitive system of maturing vessels and emergence of the skeletal elements [Vargesson and Hootnick, 2017].

Biological plausibility:
Biological Plausibility: A failure of correct vessel patterning, vessel occlusion in the embryo, or placental defects limiting maternal-fetal nutrition could result in tissue damage to an embryo invoking malformations and other developmental defects at critical periods of development. This perhaps best known for limb reduction defects (e.g., phocomelia) following thalidomide exposure during early limb development, when the critical response coincides with nascent vascular patterning prior to innervation [Therapontos et al. 2009]. At this stage, the early limb-bud receives its blood supply from a single axial artery at which time the undifferentiated mesenchyme is perfused by a simple capillary network. Susceptibility to thalidomide-induced dysmorphogenesis declines as the vascular pattern transitions to a more complex and definitive system of maturing vessels and emergence of the skeletal elements [Vargesson and Hootnick, 2017].

Empirical evidence:
Empirical Evidence: Two lines of evidence support this KER for developmental vascular toxicity: (i) spatial correlation between altered vascular patterning and dysmorphogenesis; and (ii) concentration-dependent developmental toxicity with known anti-angiogenic compounds. Therapontos et al. [2009] determined that loss of immature blood vessels was the primary cause of thalidomide-induced teratogenesis in the chick limb, an effect phenocopied by anti-angiogenic but not anti-inflammatory metabolites/analogues of thalidomide. The thalidomide analog CPS49 suppressed chick limb-bud outgrowth only when the vasculature was at an immature stage of development; CPS49 did not suppress limb development post-innervation [Mahony et al. 2018]. Eight mechanistically diverse angiogenesis inhibitors (sunitinib, sorafenib, TNP-470, axitinib, pazopanib, vandetanib, everolimus, CPS49) suppressed vascularization and invoked dysmorphogenesis in a concentration-dependent manner in both the chick limb-bud and zebrafish embryo models [Beedie et al. 2016]. Vatalanib, a selective VEGFR2 antagonist, suppressed vascular development in zebrafish embryos at 0.07 µM leading to vascular insufficiency by 72 hours post-fertilization (hpf), foreshadowing dysmorphogenesis at 0.22 µM by 120 hpf reduced survival of 10-day adults at 0.70 µM [Tal et al. 2014]. A tiered study evaluated two anti-angiogenic agents, 5HPP-33, a synthetic Thalidomide analog [Noguchi et al. 2005] and TNP-470, a synthetic Fumagillan analog [Ingber et al. 1990] across several complex in vitro functional assays: rat aortic explant assay, rat whole embryo culture, and zebrafish embryotoxicity [Ellis-Hutchngs et al. 2017]. Both compounds disrupted angiogenesis and embryogenesis but with modal differences: 5HPP-33 was embryolethal, and TNP-470 dysmorphic. The former blocks tubulin polymerization [Yeh et al. 2000; Inatsuki et al. 2005; Kizaki et al. 2008; Rashid et al. 2015] and the latter is a methionine aminopeptidase II inhibitor that suppresses non-canonical Wnt signals for endothelial proliferation [Ingber et al. 1990]. Transcriptomic profiles of exposed embryos pathways unique to each and in common to both, strongest being the TP53 pathway [Saili et al. 2019]. In mouse, TNP-470 reduced fetal intraocular microvasculature and induced microphthalmia [Rutland et al. 2009], which is a TP53-dependent phenotype [Wubah et al. 1996].

Uncertainties and inconsistencies:
Uncertainties and Inconsistencies: The cellular basis of tissue damage linked to vascular insufficiency is not well and represents a gap in understanding. During limb development, programmed cell death (PCD) contributes to separation of the digits. The onset of PCD is preceded by a genetically programmed increase of vascular density that directly determines with the extent of PCD and oxygen-dependent generation of reactive oxygen species (ROS) [Eshkar-Oren et al. 2015]. While many human and animal phenotypes associate with genetic signals and responses that control circulatory development, the causal relationship between vascular insufficiency and dysmorphogenesis is less understood due to various modes of tissue damage that may follow insufficient blood support (e.g., slow or weak heartbeat, poor vascularization, vessel occlusion, or reperfusion injury).

Quantitative understanding:
Concentration-dependent linkages reported for at least 9 anti-angiogenic compounds in chick limb and/or zebrafish embryos with regards to both vascular suppression and dysmorphogenesis [Tal et al. 2014; Beedie et al. 2016]. The general response on endothelial cells preceded effects on morphogenesis. Potential modulating factors include species susceptibility and stage dependency. Developmental buffering (canalization) systems may support resilience to exposure via angio-adaptative recovery mechanisms that are spatially and temporally differentiated.

Taxonomic applicability:
Wilson's Principles of Teratology (circa 1977) support the taxonomic applicability of teratogenesis. According to these long-standing Wilson's principles, the first on "Susceptibility to Teratogenesis Depends on the Genotype of the Conceptus and a Manner in which this Interacts with Adverse Environmental Factors". This principle has four main tenets: (i) species differences account for the fact that certain species respond to particular teratogens where others do not, or at least not to the same extent (e.g., humans and other primates are vulnerable to thalidomide induced phocomelia whereas rodents are not); (ii) strain and individual differences account for the fact that some lineages of the same species with different genetic backgrounds can differ in teratogenic susceptibility; (iii) gene-environment interplay results in different patterns of abnormalities between organisms with the same genome raised in different environments, and between organisms with different genomes raised in the same environment; and (iv) multifactorial causation accounts for the complex interactions involving more than one gene and/or more than one environmental factor.

References:
Gold NB, Westgate MN, Holmes LB. Anatomic and etiological classification of congenital limb deficiencies. American journal of medical genetics Part A. 2011 Jun;155A(6):1225-35. PubMed PMID: 21557466.
Husain T, Langlois PH, Sever LE, Gambello MJ. Descriptive epidemiologic features shared by birth defects thought to be related to vascular disruption in Texas, 1996-2002. Birth defects research Part A, Clinical and molecular teratology. 2008 Jun;82(6):435-40. PubMed PMID: 18383510.
Kleinstreuer NC, Judson RS, Reif DM, Sipes NS, Singh AV, Chandler KJ, et al. Environmental impact on vascular development predicted by high-throughput screening. Environmental health perspectives. 2011 Nov;119(11):1596-603. PubMed PMID: 21788198. Pubmed Central PMCID: PMC3226499.
Knudsen TB, Kleinstreuer NC. Disruption of embryonic vascular development in predictive toxicology. Birth defects research Part C, Embryo today : reviews. 2011 Dec;93(4):312-23. PubMed PMID: 22271680.
Therapontos C, Erskine L, Gardner ER, Figg WD, Vargesson N. Thalidomide induces limb defects by preventing angiogenic outgrowth during early limb formation. Proceedings of the National Academy of Sciences of the United States of America. 2009 May 26;106(21):8573-8. PubMed PMID: 19433787. Pubmed Central PMCID: 2688998.
van Gelder MM, van Rooij IA, Miller RK, Zielhuis GA, de Jong-van den Berg LT, Roeleveld N. Teratogenic mechanisms of medical drugs. Human reproduction update. 2010 Jul-Aug;16(4):378-94. PubMed PMID: 20061329.